triphenylphosphinesilver
organism not stated, Comparative Toxicogenomics Database, MeSH C518139

Effects on cell and tissue processes:
- [triphenylphosphinesilver binds to 4-hydroxybenzoic acid] which results in decreased fatty acid oxidation (PMID 22552402)
- [[triphenylphosphinesilver binds to 4-hydroxybenzoic acid] which results in decreased fatty acid oxidation] which results in decreased oxidation of Linoleic Acid (PMID 22552402)
- [triphenylphosphinesilver binds to Aspirin] which results in decreased fatty acid oxidation (PMID 22552402)
- [[triphenylphosphinesilver binds to Aspirin] which results in decreased fatty acid oxidation] which results in decreased oxidation of Linoleic Acid (PMID 22552402)
- [triphenylphosphinesilver binds to Salicylic Acid] which results in decreased fatty acid oxidation (PMID 22552402)
- [[triphenylphosphinesilver binds to Salicylic Acid] which results in decreased fatty acid oxidation] which results in decreased oxidation of Linoleic Acid (PMID 22552402)
